Protein: Oaz2 (ornithine decarboxylase antizyme 2)
Species: Mus musculus
Database: PhosphoSitePlus regulatory sites
Protein type: Inhibitor
UniProt: O08608

Modified sites with a known effect (1):
- S186 phosphorylation: YPLDQNLsDED____ | function: molecular association, regulation | protein binding: ODC (induced) | PMID 19725046
